Spp1: innate immunity interactions
Curated in InnateDB. Organism: Mus musculus.

Complex of 3 interactors (physical association; Spp1 dna). chromatin immunoprecipitation assay, vascular associated smooth muscle cell, aorta, PMID 19955386
Runx2 interacts with Spp1 (physical association; Spp1 dna). unspecified method, PMID 9794229; unspecified method, PMID 16000302; chromatin immunoprecipitation assay, osteoblast, PMID 24764292
Spp1 interacts with Bcl6 (physical association). coimmunoprecipitation, CD4-positive helper T cell, PMID 25436971; anti tag coimmunoprecipitation, epithelial cell, embryonic kidney cell line, PMID 25436971
Spp1 interacts with Pik3r1 (physical association). anti tag coimmunoprecipitation, epithelial cell, embryonic kidney cell line, PMID 25436971; coimmunoprecipitation, CD4-positive helper T cell, PMID 25436971